Curated chemical-gene interactions, Comparative Toxicogenomics Database
Organism: Homo sapiens

Interactions in context:
- the compound binds to and results in increased activity of CNR1 protein (PMID 26875756)

Compound: N-(1-amino-3,3-dimethyl-1-oxobutan-2-yl)-1-pentyl-1H-indazole-3-carboxamide (MeSH C586093)
